Organisms with evidence: Cupriavidus necator, Candidatus Kuenenia stuttgartensis, Candidatus Jettenia caeni, Methylomonas methanica MC09, Nitrosomonas europaea, Haloarcula marismortui, Methylococcus capsulatus str. Bath, Methylosinus trichosporium OB3b
Source: MetaCyc
The source copy stores no step order; order and directions below are inferred from shared metabolites.

Reactions in order:
1. nitrite + a reduced c-type cytochrome + 2 H+ => nitric oxide + H2O + an oxidized c-type cytochrome (EC 1.7.2.1)
   enzyme: nitrite reductase (NO-forming) [Cupriavidus necator], encoded by nirS (Q44012); inhibited by diethyldithiocarbamate; located in periplasm (sensu Gram-negative Bacteria)
   enzyme: nitrite reductase [Candidatus Kuenenia stuttgartiensis], encoded by nirS (Q1Q4F5)
   enzyme: nitrite reductase [planctomycete KSU-1], encoded by nirK (I3IR93); cofactors: Cu2+
   enzyme: nitrite reductase [Methylomonas methanica], encoded by nirS (F9ZZH2)
   enzyme: nitrite reductase, gene not recorded (protein nitrite reductase large subunit + nitrite reductase small subunit); cofactors: Cu2+; inhibited by hydrogen cyanide, diethyldithiocarbamate
   enzyme: nitrite reductase (NO-forming) [Nitrosomonas europaea], encoded by nirK (A0FK10); inhibited by diethyldithiocarbamate; located in periplasm (sensu Gram-negative Bacteria)
   enzyme: nitrite reductase [Haloarcula marismortui], encoded by nirK (Q5UYQ0;Q5UYQ0)
2. 2 nitric oxide => oxygen + N2
   enzyme: nitric oxide dismutase, gene not recorded
3. methane + NAD(P)H + oxygen + H+ => methanol + NAD(P)+ + H2O (EC 1.14.13.25)
   enzyme: methane monooxygenase [Methylococcus capsulatus], encoded by orfY (MCA1199) + mmoB (MCA1196) + mmoC (MCA1200) + mmoX (MCA1194) + mmoY (MCA1195) + mmoZ (MCA1198); cofactors: binuclear non-heme iron cluster
   enzyme: methane monooxygenase [Methylosinus trichosporium], encoded by mmoY (P27354) + mmoZ (P27355) + mmoC (Q53563) + mmoB (P27356) + orfY (Q53562); cofactors: binuclear non-heme iron cluster
   enzyme: methane monooxygenase [Methylosinus trichosporium], encoded by mmoX

Genes (8): nirS, nirK, orfY, mmoB, mmoC, mmoX, mmoY, mmoZ

The pathway described above is: nitrite-dependent anaerobic methane oxidation

Identifier: PWY-6523
Synonyms: intra-aerobic nitrite reduction; N-DAMO
Pathway class: Denitrification; methane oxidation to methanol
Expected taxonomic range: Bacteria
